MK-10 (cpd25793) in ModelSEED biochemistry

formula C61H88O2, charge 0, mass 852.0; SMILES CC(C)=CCC/C(C)=C/CC/C(C)=C/CC/C(C)=C/CC/C(C)=C/CC/C(C)=C/CC/C(C)=C/CC/C(C)=C/CC/C(C)=C/CC/C(C)=C/CC1=C(C)C(=O)c2ccccc2C1=O; InChIKey OCQQATZYCNAKQB-UQUNHUMXSA-N

Synonyms: MK10; menaquinone-10

MetaCyc CPD-9719

Formed in:
- Acceptor + MKH2-10 <=> MK-10 + Donor-H2 (rxn21445)
Consumed in:
- NADPH + H+ + MK-10 <=> NADP + MKH2-10 (rxn36816, EC 1.6.5.2)
- NADH + H+ + MK-10 <=> NAD + MKH2-10 (rxn36817, EC 1.6.5.2)